Cd48 (MGI:MGI:88339)
Organism: Mus musculus
Type: Gene Ontology causal activity model

Annotated activities:
- Cd48 acts causally upstream of or within T cell activation [direct assay: PMID 1383383]
- Cd48 acts causally upstream of or within signal transduction [direct assay: PMID 1383383]
- Cd48 has protein binding; input Cd2 [physical interaction: PMID 1383383]
Other statements:
- Cd48 (located in external side of plasma membrane (part of hematopoietic stem cell)) [direct assay: PMID 20660734]
- Cd48 (located in external side of plasma membrane (part of spleen)) [direct assay: PMID 1383383]
- Cd48 (located in external side of plasma membrane (part of stem cell)) [direct assay: PMID 18971422]
- Cd48 (located in external side of plasma membrane (part of thymus)) [direct assay: PMID 1383383]